Pathway: AMP biosynthesis via de novo pathway
Organism: Beutenbergia cavernae (strain ATCC BAA-8 / DSM 12333 / CCUG 43141 / JCM 11478 / NBRC 16432 / NCIMB 13614 / HKI 0122)

Class: Purine metabolism

Sub-pathway: AMP from IMP
Step 1 of 2: Adenylosuccinate synthetase, gene purA (Bcav_3635), UniProt C5C333, EC 6.3.4.4
  IMP + L-aspartate + GTP = N(6)-(1,2-dicarboxyethyl)-AMP + GDP + phosphate + 2 H(+) [RHEA:15753]
  Cofactors: Mg(2+)
  Location: Cytoplasm
  Evidence for the pathway: by sequence model
